a beta-ketoacyl-CoA(n) (cpd16127) in ModelSEED biochemistry

Formed in:
- NAD + a L-3-hydroxyacyl-CoA(n) <=> NADH + a beta-ketoacyl-CoA(n) (rxn11043)
Consumed in:
- CoA + a beta-ketoacyl-CoA(n) <=> Acetyl-CoA + an acyl-CoA(n-2) (rxn11041)